SCYL2 (SCY1-like 2 (S. cerevisiae))
Signalling relations curated in SPIKE. Organism: Homo sapiens.

Downstream: SCYL2 inhibits (-) FZD5 [Terabayashi 2009, PMID 19643732]
Interacts with: DVL1 [PMID 19001364, 20220130]; ZFYVE9 (Y2H) [PMID 15231748]